KCNQ2 (potassium voltage-gated channel subfamily Q member 2)
Homo sapiens, PhosphoSitePlus regulatory sites

Protein type: Channel, potassium; Membrane protein, integral; Membrane protein, multi-pass
UniProt: O43526

Modified sites with a known effect (5):
- S52 phosphorylation: SEAPKRGsILSKPRA | function: activity, induced | PMID 9872318
- T217 phosphorylation: RMDRRGGtWKLLGSV | domain Ion_trans; TM | function: activity, induced | PMID 16319223
- S414 phosphorylation: KDPPPEPsPSKGSPC | function: activity, inhibited | process: neural plasticity | PMID 36070693
- S476 phosphorylation: ADQSLEDsPSKVPKS | domain KCNQ_channel | function: activity, inhibited | process: neural plasticity | PMID 36070693
- S511 phosphorylation: LTPGLKVsIRAVCVM | domain KCNQ_channel | function: activity, induced; molecular association, regulation; intracellular localization | protein binding: Calmodulin (disrupted) | note: increases maximal conductance;  not an integral part of the M-channel | PMID 21980481
